Curated chemical-gene interactions, Comparative Toxicogenomics Database
Organism: organism not stated

The compound results in decreased activity of protein:
- BRAF (PMID 21639808)

The compound results in decreased activity of protein mutant form:
- BRAF (PMID 20973932)

Interactions in context:
- BRAF mutant form affects the susceptibility to the compound (PMID 25477506)
- MAP2K1 protein mutant form results in decreased susceptibility to the compound (PMID 24717435)

Effects on cell and tissue processes:
- the compound results in increased apoptotic process, in Skin, Cell Line, Tumor (PMID 26684239)
- the compound results in decreased cell migration, in Skin, Cell Line, Tumor (PMID 26684239)
- CCL2 protein inhibits the reaction [the compound results in decreased cell population proliferation], in Skin, Cell Line, Tumor (PMID 26684239)
- the compound results in decreased cell population proliferation, in Skin, Cell Line, Tumor (PMID 26684239)

Compound: Vemurafenib (MeSH D000077484)
